CCN1 (cysteine-rich, angiogenic inducer, 61)
Signalling relations curated in SPIKE. Organism: Homo sapiens.

- Upstream: MIR155 inhibits (-) CCN1. Luciferase activity assay [Zhang 2010, PMID 20452491]
- Interacts with: ITGB5 (IP) [PMID 16189514]